alpha-D-Abe-(1->3)-alpha-L-Rha2OAc-(1->2)-alpha-D-Man-(1->2)-alpha-D-Man-(1->3)-alpha-D-Gal-di-trans,octa-cis-undecaprenyl diphosphate (cpd39342) in ModelSEED biochemistry

formula C87H142O30P2, charge -2; SMILES CC(=O)O[C@H]1[C@H](O[C@@H]2[C@@H](O[C@@H]3[C@@H](O[C@H]4[C@@H](O)[C@@H](CO)O[C@H](OP(=O)([O-])OP(=O)([O-])OC/C=C(/C)CC/C=C(/C)CC/C=C(/C)CC/C=C(/C)CC/C=C(/C)CC/C=C(/C)CC/C=C(/C)CC/C=C(/C)CC/C=C(\C)CC/C=C(\C)CCC=C(C)C)[C@@H]4O)O[C@H](CO)[C@@H](O)[C@@H]3O)O[C@H](CO)[C@@H](O)[C@@H]2O)O[C@@H](C)[C@H](O)[C@H]1O[C@H]1O[C@H](C)[C@H](O)C[C@H]1O; InChIKey DIOSJYAHXQXREE-JPDDABNASA-L

Synonyms: alpha-Abe-(1->3)-2OAc-alpha-L-Rha-(1->2)-alpha-D-Man-(1->2)-alpha-D-Man-(1->3)-alpha-D-Gal-PP-Und; alpha-D-abequopyranosyl-(1->3)-2-O-acetyl-alpha-L-rhamnopyranosyl-(1->2)-alpha-D-mannosyl-(1->2)-alpha-D-mannosyl-(1->3)-alpha-D-galactopyranosyl-ditrans,octacis-undecaprenyl diphosphate; alpha-abequosyl-(1->3)-2-O-acetyl-alpha-L-rhamnosyl-(1->2)-alpha-D-mannopyranosyl-(1->2)-alpha-D-mannopyranosyl-(1->3)-alpha-D-galactopyranosyl-diphospholipid; alpha-abequosyl-(1->3)-2-O-acetyl-alpha-L-rhamnosyl-(1->2)-alpha-D-mannopyranosyl-(1->2)-alpha-D-mannopyranosyl-(1->3)-alpha-D-galactopyranosyldiphospho-ditrans,octacis-undecaprenol

MetaCyc CPD-23734; ChEBI 167601

Formed in:
- CDP-abequose + alpha-L-2OAcRha-(1->2)-alpha-D-Man-(1->2)-alpha-D-Man-(1->3)-alpha-D-Gal-di-trans,octa-cis-undecaprenyl diphosphate <=> H+ + CDP + alpha-D-Abe-(1->3)-alpha-L-Rha2OAc-(1->2)-alpha-D-Man-(1->2)-alpha-D-Man-(1->3)-alpha-D-Gal-di-trans,octa-cis-undecaprenyl diphosphate (rxn56211)
- H+ [outside] + alpha-D-Abe-(1->3)-alpha-L-Rha2OAc-(1->2)-alpha-D-Man-(1->2)-alpha-D-Man-(1->3)-alpha-D-Gal-di-trans,octa-cis-undecaprenyl diphosphate [inside] <=> H+ [inside] + alpha-D-Abe-(1->3)-alpha-L-Rha2OAc-(1->2)-alpha-D-Man-(1->2)-alpha-D-Man-(1->3)-alpha-D-Gal-di-trans,octa-cis-undecaprenyl diphosphate [outside] (rxn59325)
Consumed in:
- 2 alpha-D-Abe-(1->3)-alpha-L-Rha2OAc-(1->2)-alpha-D-Man-(1->2)-alpha-D-Man-(1->3)-alpha-D-Gal-di-trans,octa-cis-undecaprenyl diphosphate <=> H+ + Bactoprenyl diphosphate + Salmonella enterica serotype O:8 O antigen (rxn57561)